Mitogen-activated protein kinase 3 with Phosphate (Mitogen-activated protein kinase 3, MAPK3, UniProt P27361)

Organism: Homo sapiens
Cofactors: Phosphate
EC: 2.7.11.24

Regulation:
Active Dual specificity mitogen-activated protein kinase kinase 1 activates (+) Mitogen-activated protein kinase 3 with Phosphate
Tyrosine-protein phosphatase non-receptor type 7 inhibits (-) Mitogen-activated protein kinase 3 with Phosphate
Mitogen-activated protein kinase 3 with Phosphate activates (+) Proto-oncogene c-Fos
Mitogen-activated protein kinase 3 with Phosphate activates (+) ETS domain-containing protein Elk-1
Mitogen-activated protein kinase 3 with Phosphate activates (+) FOS,JUN Complex

Function:
Involved in both the initiation and regulation of meiosis, mitosis, and postmitotic functions in differentiated cells by phosphorylating a number of transcription factors such as ELK-1. Phosphorylates EIF4EBP1; required for initiation of translation. Phosphorylates microtubule-associated protein 2 (MAP2). Phosphorylates SPZ1. Phosphorylates heat shock factor protein 4 (HSF4)